Signal recognition particle-mediated targeting of membrane and secretory proteins

Organism: Plasmodium falciparum 3D7
Source: Malaria Parasite Metabolic Pathways (MPMP)

Category: Genetic Information Processing > Translation

Proteins in the map:
- OST (EC 2.4.99.18): PF3D7_1116600 (dolichyl-diphosphooligosaccharide--protein glycosyltransferase subunit STT3, putative)
- RNA helicase (EC 3.6.4.13): PF3D7_1418900 (ATP-dependent RNA helicase DBP4, putative)
- Sec61: PF3D7_0210000 (secretory complex protein 61 gamma subunit); PF3D7_0821800 (protein transport protein SEC61 subunit beta); PF3D7_1346100 (protein transport protein SEC61 subunit alpha)
- SRa: PF3D7_1366600 (signal recognition particle receptor alpha subunit)
- SRb: PF3D7_1246800 (signal recognition particle receptor subunit beta, putative)
- SRP14: PF3D7_1203200 (signal recognition particle subunit SRP14)
- SRP19 (EC 3.6.5.4): PF3D7_1216300 (signal recognition particle subunit SRP19)
- SRP54: PF3D7_1450100 (signal recognition particle subunit SRP54)
- SRP68/72: PF3D7_0621900 (signal recognition particle subunit SRP68, putative); PF3D7_1136400 (signal recognition particle subunit SRP72, putative)
- SRP9: PF3D7_0729000 (signal recognition particle subunit SRP9)
- TRAM (EC 2.3.1.24): PF3D7_1403700 (translocation associated membrane protein, putative)
